Causal activity model. Organism: Homo sapiens.

1. receptor ligand activity, enabled by NCR3LG1 [direct assay: PMID 19528259]
   input: NCR3 [PMID 19528259]
   occurs in: plasma membrane [PMID 19528259]
   part of: NK T cell activation [PMID 19528259]
   directly positively regulates (+) step 2 (NCR3 immune receptor activity)

2. immune receptor activity, enabled by NCR3 [direct assay: PMID 19528259]
   occurs in: plasma membrane (part of mature NK T cell) [PMID 19528259]
   part of: NK T cell activation [PMID 19528259]

Gene products: NCR3, NCR3LG1

Model: NK T cell activation by NCR3LG1:NCR3 interaction. (Human)